MNXR192714: 3,4-dihydroxybenzoate--[aryl-carrier protein] ligase

Reaction: Aryl-carrier protein (MNXM1133732) + 3,4-dihydroxybenzoyl-5'-AMP (MNXM9955) = 3,4-Dihydroxybenzoyl-[aryl-carrier protein] (MNXM1133733) + AMP (MNXM728294)
Not balanced or not checked.
Compounds:
- Aryl-carrier protein (MNXM1133732; keggC:C20665), H4S*, charge 0, SMILES [H]S[*]([H])([H])[H]
- 3,4-dihydroxybenzoyl-5'-AMP (MNXM9955; chebi:144942), C17H17N5O10P, charge -1, SMILES NC1=NC=NC2=C1N=CN2[C@@H]1O[C@H](COP(=O)([O-])OC(=O)C2=CC=C(O)C(O)=C2)[C@@H](O)[C@H]1O
- 3,4-Dihydroxybenzoyl-[aryl-carrier protein] (MNXM1133733; keggC:C20883), C7H5O3S*, charge 0, SMILES [*]SC(=O)C1=CC(O)=C(O)C=C1
- AMP (MNXM728294; chebi:456215), C10H12N5O7P, charge -2, SMILES NC1=NC=NC2=C1N=CN2[C@@H]1O[C@H](COP(=O)([O-])[O-])[C@@H](O)[C@H]1O
EC numbers: 6.2.1.62 (3,4-dihydroxybenzoate--[aryl-carrier protein] ligase)

The same reaction in each source database:
- KEGG R12577: (3,4-Dihydroxybenzoyl)adenylate + Aryl-carrier protein <=> AMP + 3,4-Dihydroxybenzoyl-[aryl-carrier protein]
